Type: synthetic organic

Targets:
1. CCR3 [CCR3] (antagonist; pKi 8.2; human; PMID 23031591)
2. H1 receptor [HRH1] (antagonist; pKi 7.5; human; PMID 23031591)
3. Kv11.1 [KCNH2] (channel blocker, inhibition; pIC50 4.8; human; PMID 23031591)

Ligand: AZD3778